MNXR181796: aldehyde dehydrogenase [NAD(P)+]

Reaction: decanoate (MNXM1043) + NADPH (MNXM738702) = (R)-(+)-citronellal (MNXM5387) + NADP(+) (MNXM5) + H2O (WATER)
Not balanced or not checked.
Compounds:
- decanoate (MNXM1043; chebi:27689), C10H19O2, charge -1, SMILES CCCCCCCCCC(=O)[O-]
- NADPH (MNXM738702; chebi:57783), C21H26N7O17P3, charge -4, SMILES NC(=O)C1=CN([C@@H]2O[C@H](COP(=O)([O-])OP(=O)([O-])OC[C@H]3O[C@@H](N4C=NC5=C4N=CN=C5N)[C@H](OP(=O)([O-])[O-])[C@@H]3O)[C@@H](O)[C@H]2O)C=CC1
- (R)-(+)-citronellal (MNXM5387; chebi:299), C10H18O, charge 0, SMILES CC(C)=CCC[C@@H](C)CC=O
- NADP(+) (MNXM5; chebi:58349), C21H25N7O17P3, charge -3, SMILES NC(=O)C1=CC=C[N+]([C@@H]2O[C@H](COP(=O)([O-])OP(=O)([O-])OC[C@H]3O[C@@H](N4C=NC5=C4N=CN=C5N)[C@H](OP(=O)([O-])[O-])[C@@H]3O)[C@@H](O)[C@H]2O)=C1
- H2O (WATER; mnx:WATER), H2O, charge 0, SMILES [H]O[H]
EC numbers: 1.2.1.5 (aldehyde dehydrogenase [NAD(P)(+)])

The same reaction in each source database:
- ModelSEED rxn36479 (aldehyde dehydrogenase [NAD(P)+]; ALDEHYDE-DEHYDROGENASE-NADORNOP+-RXN.c.metaexp.CPD-12885_CPD-3617_NADP_NADPH; ALDH; aldehyde:NAD(P)+ oxidoreductase): H2O + NADP + (R)-(+)-Citronellal = NADPH + Decanoate
